DPF2 (D4, zinc and double PHD fingers family 2)
Signalling relations curated in SPIKE. Organism: Homo sapiens.

- Upstream: ATR regulates (effect not stated) DPF2 by phosphorylation. Stokes et al (Comb Lab) [Stokes 2007, PMID 18077418]
- Interacts with: RELB (Y2H) [PMID 14743216, 17145710]; ZNF212 (Y2H) [PMID 18255255]; FHL2 (Y2H) [PMID 18255255]